PhomQ1, Halogenase, Oxidoreductase (MITE MITE0000483; uniprot A0A8J9R8H5, genpept BDA39149.1)

Organism: Phomopsis leptostromiformis
Cluster: phomopsin A, phomopsin B, phomopsin E (MIBiG BGC0001398)
Cofactors: Cu
Tyrosinase-like protein, potentially halogenating the tyrosine of the core peptide

Reaction 1: halogenation. Chlorination of tyrosine of the core peptide
  CC[C@H](C)[C@H](NC(=O)[C@@H]1CCCN1C(=O)[C@@H](NC(=O)[C@@H](NC(=O)[C@@H](N)Cc1ccc(O)cc1)C(C)C)[C@@H](C)CC)C(=O)N[C@@H](CC(=O)O)C(=O)O => CC[C@H](C)[C@H](NC(=O)[C@@H]1CCCN1C(=O)[C@@H](NC(=O)[C@@H](NC(=O)[C@@H](N)Cc1ccc(O)c(Cl)c1)C(C)C)[C@@H](C)CC)C(=O)N[C@@H](CC(=O)O)C(=O)O (Chlorination of tyrosine of the core peptide)
  reaction SMARTS: [#6:1]-[#6:2]-[#6@@:3](-[#6@@:5](\[#6:41](-[#7:43]/[#6@:44](-[#6:49](-[#8:51])=[#8:50])-[#6:45]-[#6:46](-[#8:48])=[#8:47])=[#8:42])-[#7:6]-[#6:7](/[#6@:9]1-[#7:13](-[#6:14](/[#6@:16](-[#6@:37](-[#6:39]-[#6:40])/[#6:38])-[#7:17]-[#6:18](\[#6@:20](-[#6:34](-[#6:36])-[#6:35])-[#7:21]-[#6:22](-[#6@:24](-[#6:26]-[#6:27]2:[#6:33]:[#6:32]:[#6:30](-[#8:31]):[#6:29]:[#6:28]:2)\[#7:25])=[#8:23])=[#8:19])=[#8:15])-[#6:12]-[#6:11]-[#6:10]-1)=[#8:8])\[#6:4]>>[#6:1]-[#6:2]-[#6@@:3](-[#6@@:5](\[#6:41](-[#7:43]/[#6@:44](-[#6:49](-[#8:51])=[#8:50])-[#6:45]-[#6:46](-[#8:48])=[#8:47])=[#8:42])-[#7:6]-[#6:7](/[#6@:9]1-[#7:13](-[#6:14](/[#6@:16](-[#6@:37](-[#6:39]-[#6:40])/[#6:38])-[#7:17]-[#6:18](\[#6@:20](-[#6:34](-[#6:35])-[#6:36])-[#7:21]-[#6:22](-[#6@:24](-[#6:26]-[#6:27]2:[#6:28]:[#6:29](-Cl):[#6:30](-[#8:31]):[#6:32]:[#6:33]:2)\[#7:25])=[#8:23])=[#8:19])=[#8:15])-[#6:12]-[#6:11]-[#6:10]-1)=[#8:8])\[#6:4]
  evidence: Knock-out studies; doi:10.1002/anie.202111076

References: doi:10.1002/anie.202111076